Organism: Homo sapiens

Receptors in cell-cell communication lists:
AGR2 (Anterior gradient protein 2 homolog): listed by Cellinker (via LIANA), LRdb, OmniPath ligrecextra, Ramilowski 2015, connectomeDB2020, iTALK; secreted ligand; literature supported; PMID 19359471, 34237462

Ligand: MUC2
Protein name: Mucin-2